Proline biosynthetic pathway in E
Laboratory evolution of glutathione biosynthesis reveals natural compensatory pathways. Karthik Veeravalli, et al. Nat Chem Biol. ;7(2):101-105. PMC4129951, F2

Proline biosynthetic pathway in E. coli. The enzyme ProB converts glutamate to γ-glutamyl phosphate which is then reduced to glutamic acid 5-semialdehyde by ProA. Glutamic acid 5-semialdehyde spontaneously rearranges to form Δ1-Pyrroline 5-carboxylate which is converted by ProC, to proline, a known inhibitor of ProB.
